Salecan Suppresses Pancreatic Cancer Progression by Promoting Necroptosis via the RIPK1/MLKL Pathway
Salecan Suppresses Pancreatic Cancer Progression by Promoting Necroptosis via the RIPK1/MLKL Pathway. Wenya Du, et al. Nutrients. 2025 Oct;17(19). PMC12525719, F6

Salecan suppressed cell proliferation and metastasis via the RIPK1/MLKL pathway

Text mining of the figure suggests these Homo sapiens genes: RIPK1, RIPK3, MLKL
